MNXR201867: reaction in the MetaNetX namespace

Reaction: 2 Na(+) [side 1] + L-xylopyranose [side 1] = 2 Na(+) [side 2] + L-xylopyranose [side 2]
Mass and charge balanced. Transport between compartments.
Compounds:
- Na(+) (MNXM27; chebi:29101), Na, charge 1, SMILES [Na+]
- L-xylopyranose (MNXM59593; chebi:59275), C5H10O5, charge 0, SMILES OC1OC[C@H](O)[C@@H](O)[C@@H]1O

The same reaction in each source database:
- Rhea 73219: L-xylopyranose(out) + 2 Na(+)(out) = L-xylopyranose(in) + 2 Na(+)(in)
